Starvation Responses Throughout the Caenorhabditis elegans Life Cycle
Starvation Responses Throughout the Caenorhabditis elegans Life Cycle. L. Ryan Baugh, et al. Genetics. 2020 Dec;216(4):837-878. PMC7768255, F3

Signal transduction pathways regulated by DAF-7/TGFβ (left) and insulin-like peptides (right). Core pathway components are depicted in gray. More recently identified signaling modulators that promote reproductive development or dauer arrest are shown in green and red, respectively. Multiple mechanisms of cross-talk between these pathways are not depicted. See text for details.

Possible Homo sapiens genes, matched automatically to the figure's text: ALK, GAB1, PTEN, PDK1, AKT2, AKT1
